Pathway: coenzyme A biosynthesis
Organism: Vibrio campbellii (strain ATCC BAA-1116)

Class: Cofactor biosynthesis

Sub-pathway: CoA from (R)-pantothenate
Step 4 of 5: Phosphopantetheine adenylyltransferase, gene coaD (VIBHAR_00659), UniProt A7MSN5, EC 2.7.7.3
  (R)-4'-phosphopantetheine + ATP + H(+) = 3'-dephospho-CoA + diphosphate [RHEA:19801]
  Cofactors: Mg(2+)
  Location: Cytoplasm
  Evidence for the pathway: by sequence model
